CellML model: Controlling Cell Cycle Dynamics Using a Reversibly Binding Inhibitor

Publication: PMID 9826676

Experimental analysis of the cell division cycle has lead to the elucidation of many of the genes and proteins that control cell division. In turn, this has allowed scientists to manipulate the cycle, usually by mutating the regulatory genes. However, this often results in unpredictable responses, such as uncontrolled cell division, inhibited cell division, or fatal errors during the cell cycle. A more controlled way to manipulate the cell cycle is to add a reversibly binding inhibitor. In this study described here, Timothy Gardner, Milos Dolnik and James Collins develop a mathematical model of cell division cycle dynamics under the influence of an inhibitory protein. This protein reversibly binds to cyclin (one of the key cell cycle proteins), and acts to alter the frequency of the cell cycle oscillations.
In order to characterise the features of their model, Gardner et al. applied it to two previously published models of the cell cycle. The specific model discussed here is the model developed by Goldbeter in 1991 (for more details of this model please see Goldbeter, 1991). Although this model is based on certain assumptions and is a simplification of the biological cell cycle, it has sufficient detail to describe the dynamics of the molecular mechanisms underlying the cell cycle oscillations. The model reduces the cell cycle to cyclin, cdc2 kinase and cyclin protease. Cyclin is continually synthesised, and once it exceeds a threshold concentration, activates cdc2 kinase, which activates cyclin protease, witch in turn degrades cyclin, and creates a negative feedback loop (see below). Cycle oscillations are generated by threshold mechanisms for the activation of cdc2 kinase and cyclin protease, and also the time lags associated with these threshold mechanisms.
Simulations of the combined model show that the frequency of the cell cycle oscillations can be altered by regulating the rate of inhibitor synthesis, the inhibitor-cyclin binding rate, or the equilibrium constant of the of the inhibitor binding protein.
The complete original paper reference is cited below:
A theory for controlling cell cycle dynamics using a reversibly binding inhibitor, Timothy S. Gardner, Milos Dolnik and James J. Collins, 1998, Proceedings of the National Academy of Sciences , 95, 14190-14195. (A PDF version of the article is available to subscribers on the journal website.) PubMed ID: 9826676

Component C
  d(C)/dtime = vi - (k1 * X * C / (C + K5) + kd * C)
Component M
  d(M)/dtime = V1 * (1 - M) / (1 - M + K1) - V2 * M / (M + K2)
Component X
  d(X)/dtime = V3 * (1 - X) / (1 - X + K3) - V4 * X / (X + K4)
Component Y
  d(Y)/dtime = vs + (a2 + alpha * kd) * Z - (d1 * Y + a1 * C * Y)
  Ytot = Y + Z
Component Z
  d(Z)/dtime = a1 * C * Y - (a1 + alpha * kd + alpha * d1) * Z
Component BP
  d(BP)/dtime = 1 + kd * Ytot / (C + Kd)^2
Component reaction_constants
  values: vi = 0.1 first order rate constant, k1 = 0.5 first order rate constant, kd = 0.02 first order rate constant, K1 = 0.06, K2 = 0.06, K3 = 0.1, K4 = 0.1, K5 = 0.02, K6 = 0.3, V2 = 0.25 first order rate constant, V3_ = 0.3 first order rate constant, V1_ = 0.1 first order rate constant, V4 = 0.1 first order rate constant, a1 = 0.7 first order rate constant, a2 = 0.7 first order rate constant, d1 = 0.05 first order rate constant, vs = 0.1 per second, alpha = 0.1
  V3 = M * V3_
  V1 = C / (C + K6) * V1_
  Kd = a2 / a1